IL-2 signaling pathway
Bos taurus pathway, WikiPathways WP973
This pathway was inferred from Homo sapiens pathway WP49 with a 98.0% conversion rate.
Classified as: Interleukin mediated signaling pathway; interleukin-2 signaling pathway

IL-2 is a multifunctional cytokine with pleiotropic effects on several cells of the immune system. IL-2 was originally discovered as a T cell growth factor, but it was also found to have actions related to B cell proliferation, and cytolytic activity of natural killer cells. IL-2 also activates lymphokine activated killer cells. In contrast to its proliferative effects, IL-2 also has potent activity in a process known as activation-induced cell death. More recently, IL-2 was shown to promote tolerance through its effects on regulatory T cell development. IL-2 clinically has anti-cancer effects as well as utility in supporting T cell numbers in HIV/AIDS. There are three classes of IL-2 receptors, binding IL-2 with low, intermediate, or high-affinity. The low affinity receptor (IL-2Rα alone) is not functional; signaling by IL-2 involves either the high affinity hetero-trimeric receptor containing IL-2Rα, IL-2Rβ and the common cytokine receptor gamma chain (originally named IL-2Rγ and now generally denoted as γc) or the intermediate affinity heterodimeric receptor composed of IL-2Rβ and γc. IL-2 stimulation induces the activation of the Janus family tyrosine kinases JAK1 and JAK3, which associate with IL-2Rβ and γc, respectively. These kinases in turn phosphorylate IL-2Rβ and induce tyrosine phosphorylation of STATs (signal transducers and activators of transcription) and various other downstream targets. The downstream signaling pathways activated by IL-2 also involves mitogen-activated protein kinase and phosphoinositide 3-kinase signaling modules, leading to both mitogenic and anti-apoptotic signals.
Please access this pathway at NetSlim database. NetPath is a collaborative project between PandeyLab at Johns Hopkins University and the Institute of Bioinformatics. If you use this pathway, please cite the NetPath website until the pathway is published.

Steps of the pathway:
- FYN {P} -> PIK3R1 {P}
- PIK3R1 {P} -> PTPN11 {P}
- PIK3R1 {P} -> AKT1 {P} (dashed line)
- PTPN11 {P} -> STAT5B {P} + STAT5A {P}
- STAT5B {P} -> STAT5A (Stimulation of IL-2 receptor complex with IL-2 induces heteromerization of STAT5A and STAT5B and thus leading to their translocation to the nucleus in COS-7 cells and peripherial blood lymphocytes.)
- STAT5B {P} -> NMI
- STAT5A -> STAT5A {P} (dashed line)
- AKT1 {P} -> FOXO3 (Stimulation of IL-2 receptor complex with IL-2 induces AKT dependent phosphorylation of FOXO3 leading to its rapid inactivation and thereby preventing FOXO3 nuclear translocation in CD4+ T cells.)
- AKT1 {P} -> MAPT (dashed line)
- MAPT -> RPS6KB1 (dashed line)
- JAK3 {P} -> PTK2B {P} (IL-2 stimulation leads to a direct physical association of Pyk2 with JAK3 in COS7 cells.)
- JAK3 {P} -> JAK3 {P}
- JAK3 {P} -> JAK1 {P} + STAT5B {P} (Simulation of IL-2 receptor complex induces the phosphorylation and activation of JAK3 which phosphorylate JAK1 in U4A cells.)
- JAK3 {P} -> STAT5A {P}
- JAK3 {P} -> STAT3 {P} (Stimulation of IL-2 receptor complex induces the phosphorylation of STAT3 by JAK3 in 3T3 cells expressing IL-2 receptor subunits.)
- JAK1 {P} -> IL2RB {P} (Stimulation of IL-2 receptor complex induces the phosphorylation and activation of JAK1 which subsequently auguments the phosphorylation of IL-2RB at Tyr 364, Tyr 418 as well as Tyr 536 in COS-1 cells overexpressing JAK1.)
- JAK1 {P} -> SHC1 {P} (Stimulation of IL-2 receptor complex by IL-2 stimulation leads to association of Shc1 with IL-2 receptor beta chain via its PTB domain and subsequent tyrosine phosphorylation of Shc1 by JAK1 in 32D cells.)
- JAK1 {P} -> LCK
- JAK1 {P} -> PIK3R1 {P}
- SHC1 {P} -> GRB2 (IL-6 stimulates rapid phosphorylation of SHC1 at Tyr 427 and its interaction with SH2 domain of GRB2 in DeFew-IL-6R/gp130 cells.)
- SHC1 {P} -> CBL
- GRB2 -> GAB2 {P}
- GRB2 -> CBL (IL-2 stimulates the interaction of CBL with SH3 domain of GRB2 in Kit 225 cells.)
- GRB2 -> PTPN11 {P} + CRKL
- GRB2 -> SOS1 (Stimulation of the IL-2 receptor complex induces the tyrosine phosphorylation of SHC1 and its association with GRB2-SOS1 complex in CTLL2 cells.)
- GAB2 {P} -> PIK3R1 {P} (IL-2 stimulates the phosphorylation dependent interaction between GAB2, GRB2, SHP2 and p85 subunit of PI3k in NK3.3 and Kit225 cells.)
- GAB2 {P} -> PTPN11 {P}
- GAB2 {P} -> CRKL
- CBL -> PIK3R1 {P} (IL-2 stimulates the interaction of phosphorylated CBL with SH2 domain of p85 subunit of PI3K in Kit 225 cells.)
- CBL -> CRKL
- SOS1 -> HRAS (SOS recruitment to the cytoplasmic side of the plasma membrane induces the GDP to GTP exchange and activation of RAS.)
- HRAS -> RAF1 {P} (Activated RAS binds to RAF1 and leads to the activation of RAF1.)
- RAF1 {P} -> MAP2K1 {P} (dashed line; Activation of RAF induces the phosphorylation and activation of MEKs)
- LCK -> IL2RB {P}
- LCK -> PIK3R1 {P} (Stimulation of Il-2 receptor complex leads to the interaction of LCK with P85 subunit of PI3K in HT2 cells. Subsequently, LCK also phosphorylates p85 subunit of PI3K.)
- STAT3 {P} -> STAT3 (Stimulation of IL-2 receptor complex with IL-2 induces homodimerization of STAT3 in T-lymphocytes and natural killer cells.)
- STAT3 -> STAT3 {P} (dashed line)
- STAT1 {P} -> STAT1 (Stimulation of IL-2 receptor complex with IL-2 induces homomerization of STAT1 in T-lymphocytes and natural killer cells.)
- STAT1 -> STAT3 + STAT1 {P} (Stimulation of IL-2 receptor complex with IL-2 induces the formation of STAT1 and STAT3 heterodimer in T-lymphocytes and natural killer cells.)
- STAT1 -> STAT1 {P} (dashed line)
- IL2RG {P} -> JAK3 {P}
- SOCS3 -| JAK1 {P}
- vesicle is linked to Ligand
- MAP2K2 {P} -> MAPK1 {P} (dashed line)
- RPS6KB2 -> RPS6 (Stimulation of IL-2 receptor complex with IL-2 induces phosphorylation of 40S ribosomal subunit S6 by p70S6 kinase in Kit 225 cells.)
- RPS6 -> AKT dependent (dashed line)
- MAPK3 {P} -> Ras-MAPK cascade (dashed line)
- STAT5B drives transcription or translation of CCND2 RNA
- STAT5B drives transcription or translation of IL2RA

Also drawn, without a connecting line: FOS RNA; JUN RNA; BCL2 RNA; MYC RNA

Gene products (42): STAT5B, STAT3, STAT1, MAPK1, AKT1, CBL, GAB2, MAP2K2, SHC1, FYN, IL2, CRKL, LCK, IL2RG, IL2RA, RPS6, CCND2, MYC, FOS, JUN, BCL2, MAPT, SOS1, RAF1, MAP2K1, IL2RB, CISH, FOXO3, GRB2, JAK3, MAPK3, PTK2B, PTPN11, RPS6KB1, RPS6KB2, JAK1, STAT5A, SYK, NMI, SOCS3, PIK3R1, HRAS

Diagram labels: IL-2 Signaling Pathway; LEGEND; mRNA; Protein; Enzyme complex; Protein-protein interaction; Protein - protein dissociation; Leads to through unknown mechanism; Positive regulation of gene expression; Negative regulation of gene expression; Auto catalysis; Acetylation; Deacetylation; Phosphorylation; Dephosphorylation; Sumoylation; Desumoylation; Ubiquitination; Deubiquitination; Methylation; Demethylation; Palmitoylation; Proteolytic cleavage; Inhibition; Transport; Induced catalysis; Translocation; Plasma membrane; Cytoplasm; Extracellular; Endosome; Endoplasmic reticulum; Golgi apparatus; Mitochondrion; Nucleus; mediated gene expression; gene expression
References:
- Kandasamy K et al. (2010) NetPath: a public resource of curated signal transduction pathways. Genome Biol. PMID 20067622